Signaling mechanisms of SARS-CoV-2 Nucleocapsid protein in viral infection, cell death and inflammation
Signaling mechanisms of SARS-CoV-2 Nucleocapsid protein in viral infection, cell death and inflammation. Wenbiao Wang, et al. Int J Biol Sci. 2022;18(12):4704-4713. PMC9305276, F4

Regulation of host inflammation by Nucleocapsid protein. First, SARS-COV-2 N protein can inhibit IFN-β production by targeting each step of the RIG-I signaling pathway. Second, with viral RNA, N protein undergoes LLPS to recruit TAK1 and IKK complex, and then promotes NF-κB activation. Third, N protein interacts directly with NLRP3 protein to promote the assembly and activation of the NLRP3 inflammasome.

Text mining of the figure suggests these Homo sapiens genes: CTD, MAVS, IRF3, NLRP3, IL1B
Text mining of the figure suggests these Mus musculus genes: Mavs, Irf3, di, Nlrp3
